Compound: Intermedine
KEGG compound C10330
Also called: 9-(+)-Trachelanthylretronecine

Properties:
  Formula: C15H25NO5
  Exact mass: 299.1733
  Mol weight: 299.36

Classification:
  Phytochemical compounds > Alkaloids > Alkaloids derived from ornithine > Pyrrolizidine alkaloids

Cross-references:
  CAS: 10285-06-0
  PubChem: 12516
  KNApSAcK: C00002093
  NIKKAJI: J15.602G
